L-arginine biosynthesis in Kosmotoga olearia (strain ATCC BAA-1733 / DSM 21960 / TBF 19.5.1)

Class: Amino-acid biosynthesis

Sub-pathway: N(2)-acetyl-L-ornithine from L-glutamate
Step 2 of 4: Acetylglutamate kinase, gene argB (Kole_0096), UniProt C5CHW9, EC 2.7.2.8
  N-acetyl-L-glutamate + ATP = N-acetyl-L-glutamyl 5-phosphate + ADP [RHEA:14629]
  Location: Cytoplasm
  Function: Catalyzes the ATP-dependent phosphorylation of N-acetyl-L-glutamate.
  Evidence for the pathway: by sequence model
Step 3 of 4: N-acetyl-gamma-glutamyl-phosphate reductase, gene argC (Kole_0094), UniProt C5CHW7, EC 1.2.1.38
  N-acetyl-L-glutamate 5-semialdehyde + phosphate + NADP(+) = N-acetyl-L-glutamyl 5-phosphate + NADPH + H(+) [RHEA:21588]
  Location: Cytoplasm
  Evidence for the pathway: by sequence model
